MNXR130108: alcohol dehydrogenase (NADP(+))

Reaction: H(+) + NADPH + 1,2-naphthoquinone = NADP(+) + naphthalene-1,2-diol
Mass and charge balanced.
EC numbers: 1.1.1; 1.1.1.2 (alcohol dehydrogenase (NADP(+)))

The same reaction in each source database:
- SABIO-RK 10862: H+ + NADPH + 1,2-Naphthoquinone = NADP+ + Naphthalene-1,2-diol
